pdxK
Escherichia coli K-12 MG1655, RegulonDB 14.5

Location: 2536386-2537237, reverse strand
Promoter sequences: the transcription start is the capital letter

Genes in order:
1. pdxK (b2418): pyridoxine/pyridoxal/pyridoxamine kinase

Transcription units:
- pdxK, from promoter pdxKp, start -82 from pdxK, sequence attagtagtgtaatgaccagacaaatgattttcttcattgaattaccttatccttgttttGtgatagccgatttgactgcc. Weak evidence.
